microRNA: hsa-miR-365a-5p
Species: Homo sapiens
Database: miRTarBase
Content: experimentally tested microRNA to target interactions; genes are those of the organism named

Weak evidence from CLASH, PMID 23622248 (2):
ENTPD6, H2AC8

Weak evidence from HITS-CLIP, PMID 19536157 (9):
SPRED3 AKR7A2 ADAP2 RNPEPL1 SLC22A12 GRIK3 CIAO1 ERMAP IL7R

Weak evidence from HITS-CLIP, PMID 21572407 (7):
- C1RL (complement C1r subcomponent like)
- DNAJC18 (DnaJ heat shock protein family (Hsp40) member C18)
- ESYT2 (extended synaptotagmin 2)
- FPGS (folylpolyglutamate synthase)
- GMPS (guanosine monophosphate synthase)
- TIPE1 (TNF alpha induced protein 8 like 1)
- TUBD1 (tubulin delta 1)

Weak evidence from HITS-CLIP, PMID 23313552 (8):
- ATP11A (ATPase phospholipid transporting 11A)
- ATP1B3 (ATPase Na+/K+ transporting subunit beta 3)
- DNAL1 (dynein axonemal light chain 1)
- FEM1A (fem-1 homolog A)
- IGSF9B (immunoglobulin superfamily member 9B)
- SLC35F5 (solute carrier family 35 member F5)
- TBC1D13 (TBC1 domain family member 13)
- ZBTB46 (zinc finger and BTB domain containing 46)

Weak evidence from HITS-CLIP, PMID 23824327 (58):
ALDH5A1 ARHGAP26 CAPZA2 CAV2 CCS CD99 CEACAM5 CEP43 CFAP298 COMMD2 CPE CSRP1 DCTN5 DPY19L4 DUXA FBXO48 GTF2H2 GTF2H2C HINFP ICA1L INTU KCNK3 KREMEN1 LAT2 LRRC58
MACC1 MASTL MRPL17 MRPS16 MRTO4 MTO1 PHAX PLPP3 RAB11FIP4 RAB17 RDH13 RESF1 RNF14 RRP7A SAR1A SF3B1 SGCD SIRAL2 SLC25A33 SLC33A1 STAT3 TIAL1 TMEM106B TONSL TRPC4AP
TTC38 VEZT WNT2B ZMYM4 ZNF417 ZNF454 ZNF551 ZNF573

Weak evidence from HITS-CLIP, PMID 24906430 (8):
DARS2, MCTS1, RNF149, RRP36, SLC60A2, STPG1, SYK, ZKSCAN1

Weak evidence from HITS-CLIP, PMID 27418678 (4):
APBA1, DGKE, SLC1A5, TNFSF10

Weak evidence from HITS-CLIP, PMID 28735896 (1):
- ARHGAP19-SLIT1 (ARHGAP19-SLIT1 readthrough (NMD candidate))

Weak evidence from PAR-CLIP, HITS-CLIP, PMID 21572407 (1):
- KLHL21 (kelch like family member 21)

Weak evidence from PAR-CLIP, PMID 20371350 (1):
- PARP1 (poly(ADP-ribose) polymerase 1)

Weak evidence from PAR-CLIP, PMID 21572407 (1):
HNRNPC

Weak evidence from PAR-CLIP, PMID 22012620 (3):
ANGEL2 OIP5 ZNF563

Weak evidence from PAR-CLIP, PMID 22100165 (1):
TMEM117

Weak evidence from PAR-CLIP, PMID 23446348 (2):
HMGA2, SLC25A37

Weak evidence from PAR-CLIP, PMID 23592263 (6):
- S1PR3 (sphingosine-1-phosphate receptor 3)
- TPM3 (tropomyosin 3)
- UBE2Q1 (ubiquitin conjugating enzyme E2 Q1)
- CCDC117 (coiled-coil domain containing 117)
- RAPGEF1 (Rap guanine nucleotide exchange factor 1)
- ELL2 (elongation factor for RNA polymerase II 2)

Weak evidence from PAR-CLIP, PMID 24398324 (1):
CASP16P

Weak evidence from PAR-CLIP, PMID 26701625 (6):
- MAZ (MYC associated zinc finger protein)
- NUCB1 (nucleobindin 1)
- SEMA6B (semaphorin 6B)
- STK10 (serine/threonine kinase 10)
- ZC3H7B (zinc finger CCCH-type containing 7B)
- ZFAND3 (zinc finger AN1-type containing 3)

Weak evidence from PAR-CLIP, PMID 27292025 (9):
TLR10 TIGD2 PROSER2 C3 FKTN MED29 SLC43A2 NOP53 CENPM
